FNBP4 (formin binding protein 4)
Signalling relations curated in SPIKE. Organism: Homo sapiens.

- Upstream: ATM regulates (effect not stated) FNBP4 by phosphorylation [Matsuoka 2007, PMID 17525332]
- Interacts with: LBR (IP) [PMID 16189514]; PLXNA2 (Y2H) [PMID 12421765, 17145710]; PRPF40A (IP) [PMID 15231748, 16713569]; KHDRBS1 [PMID 10748127]; FYN (IP) [PMID 16713569]